Pathway: N(7)-methylguanine-tRNA biosynthesis
Organism: Escherichia coli O139:H28 (strain E24377A / ETEC)

Class: tRNA modification

Member: tRNA (guanine-N(7)-)-methyltransferase, gene trmB (EcE24377A_3305), UniProt A7ZR85, EC 2.1.1.33
  guanosine(46) in tRNA + S-adenosyl-L-methionine = N(7)-methylguanosine(46) in tRNA + S-adenosyl-L-homocysteine [RHEA:42708]
  Function: Catalyzes the formation of N(7)-methylguanine at position 46 (m7G46) in tRNA.
  Evidence for the pathway: by sequence model
